Complex: HCN2 channel complex
Organism: Homo sapiens
Complex Portal accession: CPX-143
Also called: K/Na hyperpolarization-activated cyclic nucleotide-gated channel 2 tetramer; Potassium/sodium hyperpolarization-activated cyclic nucleotide-gated channel 2 tetramer
Assembly: Homotetramer

Hyperpolarization-activated cyclic nucleotide-gated (HCN) ion channel that is dually activated by hyperpolarization and binding of cAMP to their cyclic nucleotide binding domain (CNBD) thereby releasing the tonic inhibition exerted by the cytoplasmic CNBD on the channel pore. Exhibits weak selectivity for potassium over sodium ions and contributes to the native pacemaker currents in heart (If) and in neurons (Ih). Together with HCN4 (Q9Y3Q4, CPX-131), HCN2 is the dominant form of HCN expressed in the heart. Produces a large instantaneous current. Modulated by intracellular chloride ions and pH; acidic pH shifts the activation to more negative voltages. Contrary to other ion-gated channels, HCN channels do not require an accessory unit but depolarisation activity is affected by optional accessory proteins such as TRIP8b (PEX5L, Q8IYB4) or lipids such as phosphatidylinositol-4,5-biphosphate.

Properties: Each HCN2 subunit contains a transmembrane domain (TMD), similar to other voltage-gated K+ channels, and a C-terminal cyclic nucleotide binding domain (CNBD). Tetramerisation and cAMP binding is both facilitated through the C-terminal linker (between the last TMD and the CNBD) and the CNBD itself.

Gene Ontology: inward rectifier potassium channel activity (GO:0005242); cellular response to cAMP (GO:0071320); intracellular cAMP activated cation channel activity (GO:0005222); regulation of cation channel activity (GO:2001257); HCN channel complex (GO:0098855); regulation of membrane depolarization (GO:0003254); regulation of heart rate by cardiac conduction (GO:0086091); voltage-gated sodium channel activity (GO:0005248); regulation of SA node cell action potential (GO:0098907); sodium ion import across plasma membrane (GO:0098719); potassium ion import across plasma membrane (GO:1990573)

Components:
- 3',5'-cyclic AMP (CHEBI:17489), 4 copies
- HCN2 (Potassium/sodium hyperpolarization-activated cyclic nucleotide-gated channel 2, UniProt Q9UL51), 4 copies

Ligands: Potassium ion (K+, CHEBI:29103); Sodium ion (Na+, CHEBI:29101)
Disease: Sick sinus syndrome 2 (SSS2). The term 'sick sinus syndrome' encompasses a variety of conditions caused by sinus node dysfunction. The most common clinical manifestations are syncope, presyncope, dizziness, and fatigue. Electrocardiogram typically shows sinus bradycardia, sinus arrest, and/or sinoatrial block. Episodes of atrial tachycardias coexisting with sinus bradycardia ('tachycardia-bradycardia syndrome') are also common in this disorder. SSS occurs most often in the elderly associated with underlying heart disease or previous cardiac surgery, but can also occur in the fetus, infant, or child without heart disease or other contributing factors. SSS2 onset is in utero or at birth.; Brugada syndrome: A tachyarrhythmia characterized by right bundle branch block and ST segment elevation on an electrocardiogram (ECG). It can cause the ventricles to beat so fast that the blood is prevented from circulating efficiently in the body. When this situation occurs, the individual will faint and may die in a few minutes if the heart is not reset.
Rhea reactions: RHEA:28747, RHEA:34963, RHEA:29463
PDB structures: 3u10
Evidence: physical interaction evidence used in manual assertion (ECO:0000353); intact:EBI-8767073
References: PMID 22006928, PMID 12968185, PMID 19181406, PMID 25580535, PMID 19555650, PMID 17178405